Organism: Pectobacterium atrosepticum (strain SCRI 1043 / ATCC BAA-672) (Erwinia carotovora subsp. atroseptica)

Sub-pathway: (R)-pantoate from 3-methyl-2-oxobutanoate
Step 1 of 2: 3-methyl-2-oxobutanoate hydroxymethyltransferase, gene panB (ECA3321), UniProt Q6D1X6, EC 2.1.2.11
  (6R)-5,10-methylene-5,6,7,8-tetrahydrofolate + 3-methyl-2-oxobutanoate + H2O = 2-dehydropantoate + (6S)-5,6,7,8-tetrahydrofolate [RHEA:11824]
  Cofactors: Mg(2+)
  Location: Cytoplasm
  Function: Catalyzes the reversible reaction in which hydroxymethyl group from 5,10-methylenetetrahydrofolate is transferred onto alpha-ketoisovalerate to form ketopantoate.
  Evidence for the pathway: by sequence model

Sub-pathway: beta-alanine from L-aspartate
Step 1 of 1: Aspartate 1-decarboxylase, gene panD (ECA3323), UniProt Q6D1X4, EC 4.1.1.11
  L-aspartate + H(+) = beta-alanine + CO2 [RHEA:19497]
  Cofactors: pyruvate
  Location: Cytoplasm
  Function: Catalyzes the pyruvoyl-dependent decarboxylation of aspartate to produce beta-alanine.
  Evidence for the pathway: by sequence model

Sub-pathway: (R)-pantothenate from (R)-pantoate and beta-alanine
Step 1 of 1: Pantothenate synthetase, gene panC (ECA3322), UniProt Q6D1X5, EC 6.3.2.1
  (R)-pantoate + beta-alanine + ATP = (R)-pantothenate + AMP + diphosphate + H(+) [RHEA:10912]
  Location: Cytoplasm
  Evidence for the pathway: by sequence model

Pathway: (R)-pantothenate biosynthesis (cofactor biosynthesis) in Pectobacterium atrosepticum (strain SCRI 1043 / ATCC BAA-672) (Erwinia carotovora subsp. atroseptica).
